Trp53bp1 (MGI:MGI:1351320)
Organism: Mus musculus
Type: Gene Ontology causal activity model

Annotated activities:
- Trp53bp1 has damaged DNA binding [direct assay: PMID 11934988]
- Trp53bp1 acts causally upstream of or within DNA repair [direct assay: PMID 15364958]
- Trp53bp1 acts causally upstream of or within DNA damage response [sequence orthology: PMID 17500065]
- Trp53bp1 acts causally upstream of or within regulation of DNA-templated transcription [author statement supported by traceable reference: PMID 8910340]
- Trp53bp1 has protein binding; input MGI:1347080 [physical interaction: PMID 8910340]
- Trp53bp1 has protein binding; input Blm [physical interaction: PMID 15364958]
- Trp53bp1 has protein binding; input Trp53 [physical interaction: PMID 15364958]
- Trp53bp1 has sequence-specific DNA binding [direct assay: PMID 23241889]
- Trp53bp1 has telomeric repeat DNA binding [direct assay: PMID 17053789]
- Trp53bp1 has transcription factor binding [author statement supported by traceable reference: PMID 8910340]
Other statements:
- Trp53bp1 (located in chromosome, telomeric region) [direct assay: PMID 19001091]
- Trp53bp1 (located in kinetochore) [direct assay: PMID 11801725]
- Trp53bp1 (located in nuclear body) [direct assay: PMID 21746928]
- Trp53bp1 (located in nucleus) [direct assay: PMID 24001775]
- Trp53bp1 (located in replication fork) [direct assay: PMID 15364958]
- Trp53bp1 (part of DNA repair complex) [direct assay: PMID 24217620]